Automatic matches of the figure's words to Homo sapiens gene names (unchecked): WNT1, WNT3A, WNT5A, TLR2, TLR4, MYD88, TRAF6

Caption: Mechanisms of peri-implantitis involving multiple signaling pathways. The figure illustrates the complex molecular mechanisms involved in the development of peri-implantitis, highlighting several crucial signaling pathways. The RANKL/RANK/OPG axis is depicted, demonstrating its essential role in osteoclast differentiation and activation, which promotes bone resorption during peri-implantitis. TLR2/4 pathways are critical mediators of the immune response to bacterial components, leading to the production of pro-inflammatory cytokines and the activation of downstream pathways. The LOX-1/ERK1/2 signaling pathway is included to illustrate its involvement in inflammation and oxidative stress responses, further contributing to the progression of peri-implantitis. Wnt/β-catenin signaling is shown, which regulates osteoblast differentiation and bone formation, contributing to bone homeostasis around the implant. Collectively, these pathways interact to disrupt the balance of bone remodeling and immune responses, leading to the pathological bone loss observed in peri-implantitis
Paper: Role of immune dysregulation in peri-implantitis. Mingshu Huang, et al. Front Immunol. 2024;15(NA). PMC11563827, F5
Pathway figure: Peri-implantitis involving multiple signaling pathways
